Glycosylphosphatidylinositol(GPI)-anchor biosynthesis

ModelSEED model template for human. Each reaction is followed by the functional roles that bring it into a model.

UDP-N-acetylglucosamine + Phosphatidylinositol <=> UDP + (GlcNAc)1(Ino-P)1 (rxn31479; gapfilling)
Palmitoyl-CoA + (GlcN)1(Ino-P)1 <=> CoA + (GlcN)1(Ino(acyl)-P)1 (rxn31480; gapfilling)
Dolichyl phosphate D-mannose + (GlcN)1(Ino(acyl)-P)1 <=> Dolichyl phosphate + (GlcN)1(Ino(acyl)-P)1(Man)1 (rxn31481; gapfilling)
Dolichyl phosphate D-mannose + (GlcN)1(Ino(acyl)-P)1(Man)2(EtN)1(P)1 <=> Dolichyl phosphate + (GlcN)1(Ino(acyl)-P)1(Man)3(EtN)1(P)1 (rxn31482; gapfilling)